Organism: Mus musculus

Ligands in cell-cell communication lists:
- A0A3Q4EGK3: listed by OmniPath ligrecextra; PMID 16713569, 12358597
- A0A5F8MPJ2: listed by OmniPath ligrecextra; PMID 32196115
- Ccn1 (CCN family member 1): listed by OmniPath ligrecextra; PMID 11287419, 16189514
- Col4a2 (Collagen alpha-2(IV) chain): listed by OmniPath ligrecextra; stimulation; PMID 32196115
- D3Z4N2: listed by OmniPath ligrecextra; stimulation; PMID 16005200, 7592829, 7537271, 32196115, 27033701
- D3Z556: listed by OmniPath ligrecextra; PMID 32196115
- Edil3 (EGF-like repeat and discoidin I-like domain-containing protein 3): listed by OmniPath ligrecextra; PMID 32196115
- G5E899: listed by OmniPath ligrecextra; PMID 32196115
- Itgb3bp (Centromere protein R): listed by OmniPath ligrecextra; PMID 10579726, 16189514
- Ltbp3 (Latent-transforming growth factor beta-binding protein 3): listed by OmniPath ligrecextra; PMID 12358597
- Plau (Urokinase-type plasminogen activator): listed by OmniPath ligrecextra; PMID 32196115
- Q91YU7: listed by OmniPath ligrecextra; PMID 32196115
- Tgfb1 (Transforming growth factor beta-1 proprotein): listed by OmniPath ligrecextra; PMID 32196115
- Tln1 (Talin-1): listed by OmniPath ligrecextra; stimulation; PMID 22025551, 12606711, 19118207, 32196115
- Vcl (Vinculin): listed by OmniPath ligrecextra; PMID 32196115
- Vtn (Vitronectin): listed by OmniPath ligrecextra; stimulation; PMID 32196115, 1532572

Receptor: A0A338P795